DDB2 complex

Organism: Homo sapiens

Subunits:
COP9 signalosome complex subunit 2 (COPS2, UniProt P61201). Essential component of the COP9 signalosome complex (CSN), a complex involved in various cellular and developmental processes. The CSN complex is an essential regulator of the ubiquitin (Ubl) conjugation pathway by mediating the deneddylation of the cullin subunits of SCF-type E3 ligase complexes, leading to decrease the Ubl ligase activity of SCF-type complexes such as SCF, CSA or DDB2. The complex is also involved in phosphorylation of p53/TP53, c-jun/JUN, IkappaBalpha/NFKBIA, ITPK1 and IRF8/ICSBP, possibly via its association with CK2 and PKD kinases. CSN-dependent phosphorylation of TP53 and JUN promotes and protects degradation by the Ubl system, respectively. Involved in early stage of neuronal differentiation via its interaction with NIF3L1.
COP9 signalosome complex subunit 3 (COPS3, UniProt Q9UNS2). Component of the COP9 signalosome complex (CSN), a complex involved in various cellular and developmental processes. The CSN complex is an essential regulator of the ubiquitin (Ubl) conjugation pathway by mediating the deneddylation of the cullin subunits of SCF-type E3 ligase complexes, leading to decrease the Ubl ligase activity of SCF-type complexes such as SCF, CSA or DDB2. The complex is also involved in phosphorylation of p53/TP53, c-jun/JUN, IkappaBalpha/NFKBIA, ITPK1 and IRF8/ICSBP, possibly via its association with CK2 and PKD kinases. CSN-dependent phosphorylation of TP53 and JUN promotes and protects degradation by the Ubl system, respectively.
COP9 signalosome complex subunit 4 (COPS4, UniProt Q9BT78). Component of the COP9 signalosome complex (CSN), a complex involved in various cellular and developmental processes. The CSN complex is an essential regulator of the ubiquitin (Ubl) conjugation pathway by mediating the deneddylation of the cullin subunits of SCF-type E3 ligase complexes, leading to decrease the Ubl ligase activity of SCF-type complexes such as SCF, CSA or DDB2. Also involved in the deneddylation of non-cullin subunits such as STON2. The complex is also involved in phosphorylation of p53/TP53, c-jun/JUN, IkappaBalpha/NFKBIA, ITPK1, IRF8/ICSBP and SNAPIN, possibly via its association with CK2 and PKD kinases. CSN-dependent phosphorylation of TP53 and JUN promotes and protects degradation by the Ubl system, respectively.
COP9 signalosome complex subunit 5 (COPS5, UniProt Q92905), EC 3.4.-.-. Probable protease subunit of the COP9 signalosome complex (CSN), a complex involved in various cellular and developmental processes. The CSN complex is an essential regulator of the ubiquitin (Ubl) conjugation pathway by mediating the deneddylation of the cullin subunits of the SCF-type E3 ligase complexes, leading to decrease the Ubl ligase activity of SCF-type complexes such as SCF, CSA or DDB2. The complex is also involved in phosphorylation of p53/TP53, c-jun/JUN, IkappaBalpha/NFKBIA, ITPK1 and IRF8, possibly via its association with CK2 and PKD kinases. CSN-dependent phosphorylation of TP53 and JUN promotes and protects degradation by the Ubl system, respectively. In the complex, it probably acts as the catalytic center that mediates the cleavage of Nedd8 from cullins. It however has no metalloprotease activity by itself and requires the other subunits of the CSN complex. Interacts directly with a large number of proteins that are regulated by the CSN complex, confirming a key role in the complex. Promotes the proteasomal degradation of BRSK2.
COP9 signalosome complex subunit 6 (COPS6, UniProt Q7L5N1). Component of the COP9 signalosome complex (CSN), a complex involved in various cellular and developmental processes. The CSN complex is an essential regulator of the ubiquitin (Ubl) conjugation pathway by mediating the deneddylation of the cullin subunits of SCF-type E3 ligase complexes, leading to decrease the Ubl ligase activity of SCF-type complexes such as SCF, CSA or DDB2. The complex is also involved in phosphorylation of p53/TP53, c-jun/JUN, IkappaBalpha/NFKBIA, ITPK1 and IRF8, possibly via its association with CK2 and PKD kinases. CSN-dependent phosphorylation of TP53 and JUN promotes and protects degradation by the Ubl system, respectively. Has some glucocorticoid receptor-responsive activity. Stabilizes RFWD2/COP1 through reducing RFWD2 auto-ubiquitination and decelerating RFWD2 turnover rate, hence regulates the ubiquitination of RFWD2 targets.
COP9 signalosome complex subunit 8 (COPS8, UniProt Q99627). Component of the COP9 signalosome complex (CSN), a complex involved in various cellular and developmental processes. The CSN complex is an essential regulator of the ubiquitin (Ubl) conjugation pathway by mediating the deneddylation of the cullin subunits of SCF-type E3 ligase complexes, leading to decrease the Ubl ligase activity of SCF-type complexes such as SCF, CSA or DDB2. The complex is also involved in phosphorylation of p53/TP53, c-jun/JUN, IkappaBalpha/NFKBIA, ITPK1 and IRF8/ICSBP, possibly via its association with CK2 and PKD kinases. CSN-dependent phosphorylation of TP53 and JUN promotes and protects degradation by the Ubl system, respectively.
Cullin-4A (CUL4A, UniProt Q13619). Core component of multiple cullin-RING-based E3 ubiquitin-protein ligase complexes which mediate the ubiquitination of target proteins. As a scaffold protein may contribute to catalysis through positioning of the substrate and the ubiquitin-conjugating enzyme. The E3 ubiquitin-protein ligase activity of the complex is dependent on the neddylation of the cullin subunit and is inhibited by the association of the deneddylated cullin subunit with TIP120A/CAND1. The functional specificity of the E3 ubiquitin-protein ligase complex depends on the variable substrate recognition component. DCX(DET1-COP1) directs ubiquitination of JUN. DCX(DDB2) directs ubiquitination of XPC. DCX(DDB2) ubiquitinates histones H3-H4 and is required for efficient histone deposition during replication-coupled (H3.1) and replication-independent (H3.3) nucleosome assembly, probably by facilitating the transfer of H3 from ASF1A/ASF1B to other chaperones involved in histone deposition. DCX(DTL) plays a role in PCNA-dependent polyubiquitination of CDT1 and MDM2-dependent ubiquitination of TP53 in response to radiation-induced DNA damage and during DNA replication. In association with DDB1 and SKP2 probably is involved in ubiquitination of CDKN1B/p27kip. Is involved in ubiquitination of HOXA9. DCX(DTL) directs autoubiquitination of DTL.
DNA damage-binding protein 1 (DDB1, UniProt Q16531). Required for DNA repair. Binds to DDB2 to form the UV- damaged DNA-binding protein complex (the UV-DDB complex). The UV- DDB complex may recognize UV-induced DNA damage and recruit proteins of the nucleotide excision repair pathway (the NER pathway) to initiate DNA repair. The UV-DDB complex preferentially binds to cyclobutane pyrimidine dimers (CPD), 6-4 photoproducts (6-4 PP), apurinic sites and short mismatches. Also appears to function as a component of numerous distinct DCX (DDB1-CUL4-X-box) E3 ubiquitin-protein ligase complexes which mediate the ubiquitination and subsequent proteasomal degradation of target proteins. The functional specificity of the DCX E3 ubiquitin- protein ligase complex is determined by the variable substrate recognition component recruited by DDB1. DCX(DDB2) (also known as DDB1-CUL4-ROC1, CUL4-DDB-ROC1 and CUL4-DDB-RBX1) may ubiquitinate histone H2A, histone H3 and histone H4 at sites of UV-induced DNA damage. The ubiquitination of histones may facilitate their removal from the nucleosome and promote subsequent DNA repair. DCX(DDB2) also ubiquitinates XPC, which may enhance DNA-binding by XPC and promote NER. DCX(DTL) plays a role in PCNA-dependent polyubiquitination of CDT1 and MDM2-dependent ubiquitination of TP53 in response to radiation-induced DNA damage and during DNA replication. DCX(ERCC8) (the CSA complex) plays a role in transcription-coupled repair (TCR). May also play a role in ubiquitination of CDKN1B/p27kip when associated with CUL4 and SKP2
DNA damage-binding protein 2 (DDB2, UniProt Q92466). Required for DNA repair. Binds to DDB1 to form the UV- damaged DNA-binding protein complex (the UV-DDB complex). The UV- DDB complex may recognize UV-induced DNA damage and recruit proteins of the nucleotide excision repair pathway (the NER pathway) to initiate DNA repair. The UV-DDB complex preferentially binds to cyclobutane pyrimidine dimers (CPD), 6-4 photoproducts (6-4 PP), apurinic sites and short mismatches. Also appears to function as the substrate recognition module for the DCX (DDB1- CUL4-X-box) E3 ubiquitin-protein ligase complex DDB1-CUL4-ROC1 (also known as CUL4-DDB-ROC1 and CUL4-DDB-RBX1). The DDB1-CUL4- ROC1 complex may ubiquitinate histone H2A, histone H3 and histone H4 at sites of UV-induced DNA damage. The ubiquitination of histones may facilitate their removal from the nucleosome and promote subsequent DNA repair. The DDB1-CUL4-ROC1 complex also ubiquitinates XPC, which may enhance DNA-binding by XPC and promote NER. Isoform D1 and isoform D2 inhibit UV-damaged DNA repair
COP9 signalosome complex subunit 1 (GPS1, UniProt Q13098). Essential component of the COP9 signalosome complex (CSN), a complex involved in various cellular and developmental processes. The CSN complex is an essential regulator of the ubiquitin (Ubl) conjugation pathway by mediating the deneddylation of the cullin subunits of SCF-type E3 ligase complexes, leading to decrease the Ubl ligase activity of SCF-type complexes such as SCF, CSA or DDB2. The complex is also involved in phosphorylation of p53/TP53, c-jun/JUN, IkappaBalpha/NFKBIA, ITPK1 and IRF8/ICSBP, possibly via its association with CK2 and PKD kinases. CSN-dependent phosphorylation of TP53 and JUN promotes and protects degradation by the Ubl system, respectively. Suppresses G-protein- and mitogen-activated protein kinase-mediated signal transduction.
E3 ubiquitin-protein ligase RBX1 (RBX1, UniProt P62877), EC 6.3.2.-. E3 ubiquitin ligase component of multiple cullin-RING-based E3 ubiquitin-protein ligase complexes which mediate the ubiquitination and subsequent proteasomal degradation of target proteins, including proteins involved in cell cycle progression, signal transduction, transcription and transcription-coupled nucleotide excision repair. The functional specificity of the E3 ubiquitin-protein ligase complexes depends on the variable substrate recognition components. As a component of the CSA complex promotes the ubiquitination of ERCC6 resulting in proteasomal degradation. Through the RING-type zinc finger, seems to recruit the E2 ubiquitination enzyme, like CDC34, to the complex and brings it into close proximity to the substrate. Probably also stimulates CDC34 autoubiquitination. May be required for histone H3 and histone H4 ubiquitination in response to ultraviolet and for subsequent DNA repair. Promotes the neddylation of CUL1, CUL2, CUL4 and CUL4 via its interaction with UBE2M. Involved in the ubiquitination of KEAP1, ENC1 and KLHL41. In concert with ATF2 and CUL3, promotes degradation of KAT5 thereby attenuating its ability to acetylate and activate ATM.